hsa-miR-130b-5p
Homo sapiens, miRTarBase

Content: experimentally tested microRNA to target interactions; genes are those of the organism named

Repressed targets with strong evidence (1):
- INHBA (inhibin subunit beta A): Luciferase reporter assay, Western blotting, qRT-PCR (site UUGCACUA); PMID 37097749

Weak evidence from CLASH, PMID 23622248 (57):
AAMP, ADPRS, ALDH1B1, ASF1B, BRAT1, CDC37L1, CDC5L, CGNL1, CHD1, COPB1, COX6B1, CSE1L, DDX3X, DPYSL5, DZIP3, EMC1, EP300, FASN, HBS1L, HELZ, HNRNPR, HSPA1B, HSPA8, IKZF2, JMY,
MACC1, MEIS3, MFSD6, MID1, MT-ND6, MTPN, MYBPC1, NCOR2, NOTCH2, OGDHL, PAGR1, PCDHGB4, PDHA1, PDS5A, POLD3, PPP1R12C, PSD3, PTMA, PTPN11, RNF10, RPL36AL, RPL8, RUMY1, SECISBP2, SMG5,
SMIM12, SRCAP, SSH2, TMEM167A, TTC3, VCL, WEE1

Weak evidence from HITS-CLIP, PMID 19536157 (41):
- CYYR1 (cysteine and tyrosine rich 1)
- UCHL3 (ubiquitin C-terminal hydrolase L3)
- B3GALNT1 (beta-1,3-N-acetylgalactosaminyltransferase 1 (Globoside blood group))
- RRP36 (ribosomal RNA processing 36)
- FZD2 (frizzled class receptor 2)
- BDKRB2 (bradykinin receptor B2)
- ZG16 (zymogen granule protein 16)
- PIGG (phosphatidylinositol glycan anchor biosynthesis class G (EMM blood group))
- METTL15 (methyltransferase 15, mitochondrial 12S rRNA N4-cytidine)
- POU2F2 (POU class 2 homeobox 2)
- MRE11 (MRE11 double strand break repair nuclease)
- STX6 (syntaxin 6)
- ENPP5 (ectonucleotide pyrophosphatase/phosphodiesterase family member 5)
- YWHAH-AS1 (YWHAH antisense RNA 1)
- BTN3A2 (butyrophilin subfamily 3 member A2)
- C1orf210 (chromosome 1 open reading frame 210)
- GPR155 (G protein-coupled receptor 155)
- CEP43 (centrosomal protein 43)
- GALR1 (galanin receptor 1)
- EBF4 (EBF transcription factor 4)
- CDC42BPA (CDC42 binding protein kinase alpha)
- CSRNP3 (cysteine and serine rich nuclear protein 3)
- LHX5 (LIM homeobox 5)
- ABCG5 (ATP binding cassette subfamily G member 5)
- SCOC (short coiled-coil protein)
- LRP6 (LDL receptor related protein 6)
- RGS6 (regulator of G protein signaling 6)
- RAPGEF6 (Rap guanine nucleotide exchange factor 6)
- TAL2 (TAL bHLH transcription factor 2)
- TXNL1 (thioredoxin like 1)
- N4BP2 (NEDD4 binding protein 2)
- ZBTB8B (zinc finger and BTB domain containing 8B)
- SLC22A3 (solute carrier family 22 member 3)
- THBS2 (thrombospondin 2)
- MAML1 (mastermind like transcriptional coactivator 1)
- BAG2 (BAG cochaperone 2)
- MT1A (metallothionein 1A)
- FGF1 (fibroblast growth factor 1)
- RAD50 (RAD50 double strand break repair protein)
- MUC17 (mucin 17, cell surface associated)
- GRIN2A (glutamate ionotropic receptor NMDA type subunit 2A)

Weak evidence from HITS-CLIP, PMID 21572407 (1):
- STAM (signal transducing adaptor molecule)

Weak evidence from HITS-CLIP, PMID 23313552 (5):
- DHCR24 (24-dehydrocholesterol reductase)
- PNPLA3 (patatin like domain 3, 1-acylglycerol-3-phosphate O-acyltransferase)
- SPAG9 (sperm associated antigen 9)
- TACR3 (tachykinin receptor 3)
- TFRC (transferrin receptor)

Weak evidence from HITS-CLIP, PMID 23824327 (198):
ABI2, ACER3, ADPRH, AGPAT1, AHCY, AKIP1, ANKRD28, ARRDC3, AS3MT, ASCL1, ATG10, ATP6AP1L, ATP9A, ATXN3, ATXN3L, BBX, C15orf40, C15orf61, C1GALT1, CALCOCO2, CALHM5, CBLN2, CCDC171, CCDC93, CCL16,
CD200, CD44, CD55, CD82, CD84, CD86, CDK12, CDON, CERS4, CFAP97D1, CFHR5, COA4, COL4A4, CRY2, CST3, CUBN, DCTN5, DHRS3, DHTKD1, DIAPH1, DIO2, DNAH10OS, DTHD1, DUSP10, EEF1E1,
EGFLAM, ELAVL3, ELOB, EMP2, EMX2, ENTPD5, EPHX2, EPPIN, EPPIN-WFDC6, EXOC5, EXOC7, FAAP24, FAM181B, FAM53B, FAM9C, FBXL16, FBXO9, FOXO1, FRMD6, FSIP2, GALNT13, GDAP1L1, GIN1, GJD2, GK5,
GOSR2, GPC5, HCFC2, HHIP, HIP1, HIVEP3, HRH1, HSPA6, HYPK, IGSF9B, ITGA1, JAG2, KANSL1, KCNJ6, KCNK6, KDM5A, KIN, KLHL28, KMT2A, KRT32, LHX9, LINC00598, LPP, LRRFIP1, MAGT1,
MC2R, MLXIPL, MMUT, MYOCD, NAV2, NFKBID, NLGN4X, NLRP9, NRN1, OLIG3, ONECUT3, OXSR1, P2RX7, PALM2AKAP2, PDE3A, PDGFA, PGM2L1, PITPNM3, PLCL1, PLEKHA6, PLSCR1, PLXNA3, POFUT4, POLR3D, PPARA,
PRIM1, PRKCB, PRLR, PROM1, PRRG4, PRSS21, PSMB5, PTPRM, QNG1, QPRT, QRSL1, RAB1A, RALGPS2, RANGAP1, RBM27, RCAN1, RFT1, RGS17, RIMS4, RSL1D1, RWDD1, S100A7A, SAMHD1, SCYL3, SDHAF2,
SERPINC1, SF3A1, SH3PXD2A, SHOX, SIX6, SLC26A7, SLC30A3, SLC35B3, SLC4A1, SLC5A12, SPIN3, SPRY3, SREK1, STAT5A, STXBP2, SULT1C4, SVEP1, SYNGR1, SYT2, SYVN1, TBC1D15, TBXA2R, TGFBR3, TMEM109, TMLHE,
TRABD2A, TRAPPC10, TRIM63, TTF2, UGT2B28, UQCRB, USP32, USP37, VAMP8, VEGFB, WASF3, WDR26, WDR59, WNK1, YY2, ZBTB38, ZFX, ZNF283, ZNF286A, ZNF557, ZNF579, ZNF85, ZSCAN2

Weak evidence from HITS-CLIP, PMID 24906430 (1):
- TNS1 (tensin 1)

Weak evidence from HITS-CLIP, PMID 27418678 (5):
- ADAMTS18 (ADAM metallopeptidase with thrombospondin type 1 motif 18)
- PIK3CB (phosphatidylinositol-4,5-bisphosphate 3-kinase catalytic subunit beta)
- RBM26 (RNA binding motif protein 26)
- SACK1D (scaffolding CK1 anchoring protein D)
- YWHAB (tyrosine 3-monooxygenase/tryptophan 5-monooxygenase activation protein beta)

Weak evidence from PAR-CLIP, HITS-CLIP, PMID 21572407 (1):
TMCO1

Weak evidence from PAR-CLIP, PMID 20371350 (1):
- PRR14L (proline rich 14 like)

Weak evidence from PAR-CLIP, PMID 21572407 (9):
- EIF2S1 (eukaryotic translation initiation factor 2 subunit alpha)
- MAP3K5 (mitogen-activated protein kinase kinase kinase 5)
- MYORG (myogenesis regulating glycosidase)
- NUP37 (nucleoporin 37)
- PLP1 (proteolipid protein 1)
- PPP2CB (protein phosphatase 2 catalytic subunit beta)
- TRIM8 (tripartite motif containing 8)
- VAV3 (vav guanine nucleotide exchange factor 3)
- ZIC5 (Zic family zinc finger 5)

Weak evidence from PAR-CLIP, PMID 22012620 (4):
IGF1 NSFL1C SYNPO TIMM17A

Weak evidence from PAR-CLIP, PMID 22100165 (5):
ATIC, ATXN7, HLA-DOA, TFDP2, TMEM196

Weak evidence from PAR-CLIP, PMID 23446348 (5):
DEK, ARID3A, OTUD4, RIMS3, ZNF793

Weak evidence from PAR-CLIP, PMID 23592263 (5):
PATL1 FIZ1 PIK3C2B UBBP4 ALG9

Weak evidence from PAR-CLIP, PMID 24398324 (2):
- XPO4 (exportin 4)
- ZC3H11A (zinc finger CCCH-type containing 11A)

Weak evidence from PAR-CLIP, PMID 26701625 (2):
- ZNF704 (zinc finger protein 704)
- VGLL2 (vestigial like family member 2)

Weak evidence from PAR-CLIP, PMID 27292025 (1):
- LYSET (lysosomal enzyme trafficking factor)
